One subsystem of iZ_1308, a genome-scale metabolic model of Escherichia coli O157:H7 str. EDL933: 3 reactions and 3 genes.

1. Piperideine dehydrogenase, EC 1.5.1
   2 H2O + NAD+ + Piperideine -> 5-Aminopentanoate + H+ + NADH  (cytosol)
   Genes: yhaE [Z4477]

2. Glutarate-semialdehyde:NAD+ oxidoreductase, EC 1.2.1.20
   H2O + NAD+ + 5-Oxopentanoate <-> Glutarate + 2 H+ + NADH  (cytosol)
   Genes: gabD [Z3959]

3. Glutaryl-CoA synthetase, EC 6.2.1.6
   ATP + CoA + Glutarate -> ADP + Glutaryl-CoA mitochondria + Phosphate  (cytosol)
   Genes: sucD [Z0883]

Subsystem: Lysine Metabolism